Organism: Corynebacterium glutamicum ATCC 13032
Source: Abasy Atlas

Repressed targets (18):
- cg1447: strong evidence
- cg1670: weak evidence
- cg0793, hypothetical protein: weak evidence
- cg0794, cobalamin synthesis protein/P47K: strong evidence
- cg0795, FAD-dependent pyridine nucleotide-disulphide oxidoreductase: strong evidence
- prpD1 (cg0796), propionate catabolic protein PRPD: weak evidence
- cg0042, ABC transporter protein membrane protein: strong evidence
- ald (cg3096), aldehyde dehydrogenase: weak evidence
- cg1332, hydrolase: weak evidence
- oppA (cg2181), ABC-type peptide transport system, component: weak evidence
- cg2911, ABC-type Mn/Zn transport system, Mn/Zn-binding (lipo)protein (surface adhesin): strong evidence
- cg2912, ABC-type cobalamin/Fe3+-siderophores transport system, ATPase component: strong evidence
- cg2913: strong evidence
- porB (cg1109), anion-specific porin precursor: weak evidence
- cg3195: weak evidence
- cg0041, solute-binding lipoprotein, signal peptid: strong evidence
- ohr (cg0040), hypothetical protein: strong evidence
- cg0043, ABC transporter ATP-binding protein: strong evidence

Regulon: zur regulon
Regulator gene: cg2502
